NFS1 (Homo sapiens): relations recorded in HumanCyc
These relations were computed from reaction records, so a cited paper may support only one of the underlying steps.

NFS1 catalyses a step that follows the step catalysed by CNDP2 [PMID 12473676, 18650437, 19346245]; CTH [PMID 10212249, 18650437, 19261609]; PCYOX1 [PMID 18650437]; SLC1A4 [PMID 18650437].
NFS1 catalyses a step that precedes the step catalysed by AARS1 [PMID 7654687, 16906134, 18650437]; AARS2 [PMID 10639125, 12785837, 12886008, 12947415, 12970193, 15779907 and 17 more]; AGXT [PMID 6783036, 18650437]; AGXT2 [PMID 2158891, 10639125, 12785837, 12886008, 12947415, 12970193 and 18 more]; GPT [PMID 1931970, 18650437]; GPT2 [PMID 10639125, 11863375, 12785837, 12886008, 12947415, 12970193 and 18 more].